MNXR179153: Inositol phosphosphingolipids phospholipase C

Reaction: Lecithin (MNXM1107699) + H2O (WATER) = phosphocholine (MNXM229) + 12dgr_BS (MNXM468359)
Not balanced or not checked.
Compounds:
- Lecithin (MNXM1107699; seedM:cpd11624), C10H18NO8P*2, charge 0, SMILES [*]C(=O)OCC(COP(=O)([O-])OCC[N+](C)(C)C)OC([*])=O
- H2O (WATER; mnx:WATER), H2O, charge 0, SMILES [H]O[H]
- phosphocholine (MNXM229; chebi:295975), C5H13NO4P, charge -1, SMILES C[N+](C)(C)CCOP(=O)([O-])[O-]
- 12dgr_BS (MNXM468359; seedM:cpd29684)

The same reaction in each source database:
- ModelSEED rxn30147 (Inositol phosphosphingolipids phospholipase C; ISC1_1): H2O + Lecithin = Phosphocholine + 12dgr_BS
